Overview of the plastidial OPPP and related pathways
The plastidial pentose phosphate pathway is essential for postglobular embryo development in Arabidopsis. Vasilios M. E. Andriotis, et al. Proc Natl Acad Sci U S A. 2019 Jul 23;116(30):15297-15306. PMC6660741, Fig. 1

Overview of the plastidial OPPP and related pathways. Dashed lines indicate multiple enzymatic steps that for simplicity are omitted. Arrows: red and blue, oxidative and nonoxidative sections of the OPPP, respectively; black, glycolysis and related reactions; green, partial Calvin/Benson cycle: in heterotrophic plastids Rubisco catalyses the conversion of CO2 lost in respiration to 3PGA, which can enter plastidial glycolysis (); gray, plastid envelope transporters; orange, pathways for nucleotide and chorismate synthesis. Numbers: yellow, enzymes discussed in text; blue, transporters at the plastid envelope. 1: GPT1, Glc6P transporter; 2: XPT, pentose phosphate transporter; 3: PPT, phosphoenolpyruvate transporter; 4: TPT, triose phosphate transporter; 5: G6PDH, Glc6P dehydrogenase; 6: PGL3, 6-phosphogluconolactonase; 7: PGD, 6-phosphogluconate dehydrogenase; 8: RPI, ribose 5P isomerase; 9: RPE3, ribulose 5P epimerase; 10: TKL, transketolase; 11: transaldolase; 12: PGI, phosphoglucose isomerase; 13: Rubisco; 14: phosphoglyceromutase and enolase; 15: PUR5, 5-aminoimidazole ribonucleotide (AIR) synthase; 16: BT1, plastidial adenine nucleotide transporter; 17: CS, chorismate synthase.
